cobalamin salvage (eukaryotic)

Organisms with evidence: Salmonella enterica subsp. enterica serovar Typhimurium str. LT2, Methanosarcina mazei Go1, Homo sapiens
Source: MetaCyc
The source copy stores no step order; order and directions below are inferred from shared metabolites.

Identifier: PWY-7974
Pathway class: Cobinamide Salvage
Expected taxonomic range: Eukaryota

Reactions in order:
1. 2 cob(II)alamin-[corrinoid adenosyltranferase] + a [reduced flavoprotein] => 2 cob(I)alamin-[corrinoid adenosyltranferase] + an [oxidized flavoprotein] + 2 H+ (RXN-19334; spontaneous)
   enzyme: cob(II)alamin reductase [Salmonella enterica], encoded by pduS (STM2053)
   follows step 6
2. cob(I)alamin-[corrinoid adenosyltranferase] + ATP + H+ => adenosylcob(III)alamin-[corrinoid adenosyltranferase] + triphosphate (EC 2.5.1.17; COBALADENOSYLTRANS-RXN)
   enzyme: cob(I)alamin adenosyltransferase [Methanosarcina mazei], encoded by cobA (Q8PSE1)
3. adenosylcob(III)alamin-[corrinoid adenosyltranferase] + an apo-methylmalonyl-CoA mutase + H+ => adenosylcobalamin-[methylmalonyl-CoA mutase] + a [corrinoid adenosyltransferase] (RXN-19364)
   enzyme: cob(I)alamin adenosyltransferase [Homo sapiens], encoded by MMAB (Q96EY8); located in mitochondrion
4. cob(II)alamin-[CblC-CblD complex] + an apo-[methionine synthase] + H+ => cob(II)alamin-[methionine synthase] + a [cyanocobalamin reductase CblC] + a [cobalamin trafficking protein CblD] (RXN-19363)
   enzyme: cob(II)alamin transferase [Homo sapiens], encoded by MMADHC (HSPC161); located in mitochondrion, cytoplasm
   follows step 5
5. cob(II)alamin-[cyanocobalamin reductase CblC] + a [cobalamin trafficking protein CblD] => cob(II)alamin-[CblC-CblD complex] (RXN-19348)
   enzyme: CblC-CblD binding [Homo sapiens], encoded by MMADHC (HSPC161); located in mitochondrion, cytoplasm
   follows step 7, 6
6. cob(II)alamin-[CblC-CblD complex] + a [corrinoid adenosyltransferase] => cob(II)alamin-[corrinoid adenosyltranferase] + a [cyanocobalamin reductase CblC] + a [cobalamin trafficking protein CblD] (RXN-19349)
   enzyme: cob(II)alamin transferase [Homo sapiens], encoded by MMADHC (HSPC161); located in mitochondrion, cytoplasm
   follows step 3
7. 2 cyanocob(III)alamin + 2 [cyanocobalamin reductase CblC] + NADPH + H+ => 2 cob(II)alamin-[cyanocobalamin reductase CblC] + NADP+ + 2 hydrogen cyanide (EC 1.16.1.6; 1.6.99.12-RXN)
   enzyme: cyanocobalamin reductase (cyanide-eliminating) [Homo sapiens], encoded by MMACHC (Q9Y4U1); cofactors: FAD, FMN; located in cytoplasm
   follows step 4
8. 2 S-adenosyl-L-methionine + 2 cob(II)alamin-[methionine synthase] + NADPH => 2 methylcob(III)alamin-[methionine synthase] + 2 S-adenosyl-L-homocysteine + NADP+ + H+ (EC 1.16.1.8; 2.1.1.135-RXN)
   enzyme: methionine synthase reductase [Homo sapiens], encoded by MTRR (Q9UBK8); cofactors: FAD, FMN; located in mitochondrion
   follows step 4

Genes (6): pduS, cobA, MMAB, MMADHC, MMACHC, MTRR
